Organism: Homo sapiens
Source: CollecTRI
Content: signed transcription factor to target gene interactions collected from curated and text-mined resources

Targets with no sign in the literature, counted as activated by default (1):
- CDKN1B (cyclin dependent kinase inhibitor 1B): Pavlidis2021; PMID 19332113

Transcription factor: TLE4 (TLE family member 4, transcriptional corepressor)
